MNXR181463: alcohol dehydrogenase [NAD(P)+]

Reaction: NADH + 16,19-octacosadienal = octacosan-1-ol + NAD(+)
Not balanced or not checked.
EC numbers: 1.1.1.71 (alcohol dehydrogenase [NAD(P)(+)])

The same reaction in each source database:
- ModelSEED rxn36134 (alcohol dehydrogenase [NAD(P)+]; ALCOHOL-DEHYDROGENASE-NADP+-RXN.c.metaexp.CPD-7872_CPD-8468_NAD_NADH; alcohol dehydrogenase [NAD(P)]; alcohol:NAD(P)+ oxidoreductase; aldehyde reductase (NADPH/NADH); retinal reductase): NAD + Octacosanol = NADH + 5 H+ + 16,19-octacosadienal
